Automatic matches of the figure's words to Homo sapiens gene names (unchecked): JUND, JUN, FOSL2, FOSB, CCND1, FOSL1, JUNB, FOS, RHOA, MAPK1, MAPK3

Caption: A molecular pathway triggered by RAR-β2 for the suppression of human carcinogenesis. Benzo(a)pyrene diol epoxide (BPDE) exposure is a risk factor in the development of esophageal cancer. BPDE is thought to act by suppressing RAR-β2 expression and, in turn, upregulating EGFR expression and Erk1/2 phosphorylation, resulting in the induction of AP-1 and COX-2 expression. Further, BPDE can educe the expression of retinoid receptor-induced gene-1 (RRIG1), perhaps through reduction of RAR-β2. RRIG1 mediates RAR-β2 effects on the regulation of cancer cell growth and gene expression. RRIG1 protein binds to and inhibits RhoA activity and consequently suppresses Erk1/2 phosphorylation and expression of COX-2 and cyclin D1, resulting in reductions in tumor cell colony formation, invasion, and proliferation.
Paper: Tumor-suppressive activity of retinoic acid receptor-β in cancer. Xiao-Chun Xu. Cancer Lett. ;253(1):14-24. PMC2562790, F2
Pathway figure: Molecular pathway triggered by RARB2 for the suppression of human carcinogenesis
